Hk2 (MGI:MGI:1315197)
GO-CAM causal activity model. Organism: Mus musculus.

Annotated activities:
- Hk2 has hexokinase activity [mutant phenotype: PMID 10428828]
- Hk2 has hexokinase activity; occurs in liver [direct assay: PMID 18165236]
- Hk2 acts causally upstream of or within glucose metabolic process [mutant phenotype: PMID 10428828]
- Hk2 acts causally upstream of or within carbohydrate phosphorylation [mutant phenotype: PMID 10428828]
- Hk2 acts causally upstream of or within cellular response to leukemia inhibitory factor [expression pattern: PMID 20439489]
- Hk2 acts causally upstream of or within apoptotic mitochondrial changes (occurs in fibroblast) [genetic interaction: PMID 18350175]
- Hk2 acts causally upstream of or within regulation of D-glucose import across plasma membrane [mutant phenotype: PMID 17639019]
- Hk2 acts causally upstream of or within apoptotic mitochondrial changes [sequence orthology: GO_REF:0000008]
Other statements:
- Hk2 (located in mitochondrial outer membrane) [sequence orthology: GO_REF:0000008]
- Hk2 (located in mitochondrion) [high throughput direct assay: PMID 18614015]